3-oxochola-1,4-dien-22-oate + NADH + O2 + H(+) = 9alpha-hydroxy-3-oxochola-1,4-dien-22-oate + NAD(+) + H2O
Rhea reaction RHEA:45976

Participants:
- 3-oxochola-1,4-dien-22-oate [3-oxo-23,24-bisnorchola-1,4-dien-22-oate(1−)]: CHEBI:85551; formula C22H29O3, charge -1; SMILES C[C@H](C(=O)[O-])[C@H]1CC[C@H]2[C@@H]3CCC4=CC(=O)C=C[C@]4(C)[C@H]3CC[C@]12C
- NADH [NADH(2−)]: CHEBI:57945; formula C21H27N7O14P2, charge -2; SMILES NC(=O)C1=CN([C@@H]2O[C@H](COP(=O)([O-])OP(=O)([O-])OC[C@H]3O[C@@H](n4cnc5c(N)ncnc54)[C@H](O)[C@@H]3O)[C@@H](O)[C@H]2O)C=CC1
- O2 [dioxygen]: CHEBI:15379; formula O2, charge 0; SMILES O=O
- H(+) [hydron]: CHEBI:15378; formula H, charge 1; SMILES [H+]
- 9alpha-hydroxy-3-oxochola-1,4-dien-22-oate [9α-hydroxy-3-oxo-23,24-bisnorchola-1,4-dien-22-oate(1−)]: CHEBI:85553; formula C22H29O4, charge -1; SMILES C[C@H](C(=O)[O-])[C@H]1CC[C@H]2[C@@H]3CCC4=CC(=O)C=C[C@]4(C)[C@@]3(O)CC[C@]12C
- NAD(+) [NAD(1−)]: CHEBI:57540; formula C21H26N7O14P2, charge -1; SMILES NC(=O)c1ccc[n+]([C@@H]2O[C@H](COP(=O)([O-])OP(=O)([O-])OC[C@H]3O[C@@H](n4cnc5c(N)ncnc54)[C@H](O)[C@@H]3O)[C@@H](O)[C@H]2O)c1
- H2O [water]: CHEBI:15377; formula H2O, charge 0; SMILES O
Reaction SMILES (left to right): [H][C@@]12CC/C3=C/C(=O)/C=C\[C@]3(C)[C@@]1([H])CC[C@@]1(C)[C@@]2([H])CC[C@]1([H])[C@H](C)C(=O)[O-].NC(=O)C1=CN([C@@H]2O[C@H](COP(=O)([O-])OP(=O)([O-])OC[C@H]3O[C@@H](N4C=NC5=C4N=CN=C5N)[C@H](O)[C@@H]3O)[C@@H](O)[C@H]2O)C=CC1.O=O.[H+]>>[H][C@@]12CC[C@]([H])([C@H](C)C(=O)[O-])[C@@]1(C)CC[C@@]1(O)[C@@]2([H])CC/C2=C/C(=O)/C=C\[C@@]21C.NC(=O)C1=CC=C[N+]([C@@H]2O[C@H](COP(=O)([O-])OP(=O)([O-])OC[C@H]3O[C@@H](N4C=NC5=C4N=CN=C5N)[C@H](O)[C@@H]3O)[C@@H](O)[C@H]2O)=C1.[H]O[H]
Status: approved, chemically balanced.

Enzymes curated in Swiss-Prot (1 proteins, 1 organisms):
- Mycobacterium tuberculosis (strain ATCC 25618 / H37Rv): kshA, 3-ketosteroid-9-alpha-monooxygenase, oxygenase component (P71875; physiological direction left-to-right; experimental; PMID:21987574)

Literature: PMID:21987574
